Type: synthetic organic

Targets:
1. inhibitor of nuclear factor kappa B kinase subunit epsilon [IKBKE] (inhibitor, inhibition, selective; pIC50 8.5; human)
2. TANK binding kinase 1 [TBK1] (inhibitor, inhibition, selective; pIC50 8.7; human)

Ligand: MPI-0485520